1,4-dihydroxy-2-naphthoate biosynthesis in Shewanella baltica (strain OS155 / ATCC BAA-1091)

Class: Quinol/quinone metabolism

Sub-pathway: 1,4-dihydroxy-2-naphthoate from chorismate
Step 2 of 7: 2-succinyl-5-enolpyruvyl-6-hydroxy-3-cyclohexene-1-carboxylate synthase, gene menD (Sbal_0178), UniProt A3CYZ9, EC 2.2.1.9
  isochorismate + 2-oxoglutarate + H(+) = 5-enolpyruvoyl-6-hydroxy-2-succinyl-cyclohex-3-ene-1-carboxylate + CO2 [RHEA:25593]
  Cofactors: Mg(2+), Mn(2+), thiamine diphosphate
  Evidence for the pathway: by sequence model
